MNXR182697: ALCOHOL-DEHYDROGENASE-NADP+-RXN.c.cornexp.NAD_NADH_PHYTOL_RETINAL

Reaction: NADH + all-trans-retinal = phytol + NAD(+)
Not balanced or not checked.
Compounds:
- NADH (MNXM10; chebi:57945), C21H27N7O14P2, charge -2, SMILES NC(=O)C1=CN([C@@H]2O[C@H](COP(=O)([O-])OP(=O)([O-])OC[C@H]3O[C@@H](N4C=NC5=C4N=CN=C5N)[C@H](O)[C@@H]3O)[C@@H](O)[C@H]2O)C=CC1
- all-trans-retinal (MNXM1364167; chebi:17898), C20H28O, charge 0, SMILES CC1=C(/C=C/C(C)=C/C=C/C(C)=C/C=O)C(C)(C)CCC1
- phytol (MNXM2712; chebi:17327), C20H40O, charge 0, SMILES C/C(=C\CO)CCC[C@H](C)CCC[C@H](C)CCCC(C)C
- NAD(+) (MNXM8; chebi:57540), C21H26N7O14P2, charge -1, SMILES NC(=O)C1=CC=C[N+]([C@@H]2O[C@H](COP(=O)([O-])OP(=O)([O-])OC[C@H]3O[C@@H](N4C=NC5=C4N=CN=C5N)[C@H](O)[C@@H]3O)[C@@H](O)[C@H]2O)=C1
EC numbers: 1.1.1.71 (alcohol dehydrogenase [NAD(P)(+)])

The same reaction in each source database:
- ModelSEED rxn39032 (ALCOHOL-DEHYDROGENASE-NADP+-RXN.c.cornexp.NAD_NADH_PHYTOL_RETINAL): NAD + Phytol = NADH + 11 H+ + Retinal
